Regulon: FadR regulon
Species: Vibrio splendidus LGP32
Database: RegPrecise 3
Biological process: Fatty acid degradation
Effector: Palmitoyl-CoA; Oleoyl-CoA
Regulator family: GntR/Others
Regulator locus tag: VS_1007
Regulog: FadR - Vibrionales
Regulator type: Transcription factor
Regulation mode: repressor (activator)
Size: 9 genes in 7 operons
Method: comparative genomics reconstruction; positions are relative to the first gene's start codon

Regulated operons:
Operon fadI-fadJ
  Site: TTCAGGTCAGACCTCTT at -34 (score 5.5)
  fadI (VS_0864): 3-ketoacyl-CoA thiolase (EC 2.3.1.16)
  fadJ (VS_0865): Enoyl-CoA hydratase (EC 4.2.1.17)
Operon fadL
  Site: CAATGGTCGGATTTGTA at -107 (score 3.3)
  fadL (VS_0861): Long-chain fatty acid transport protein
Operon fadH
  Site: TTGTGGTCTGACCACAA at -33 (score 4.8)
  fadH (VS_0938): 2,4-dienoyl-CoA reductase [NADPH] (EC 1.3.1.34)
Operon fadE2
  Site: GACTGGTTAGACCTCTT at -63 (score 5.3)
  fadE2 (VS_2322): Acyl-CoA dehydrogenase, short-chain specific (EC 1.3.99.2)
Operon plsB
  Site: AAAAGGTTAGACCAGTT at -148 (score 4.9)
  plsB (VS_3009): Glycerol-3-phosphate acyltransferase (EC 2.3.1.15)
Operon fadB-fadA
  Site: AACTGGTCTTACCAGGT at -87 (score 4.4)
  fadB (VS_0041): Enoyl-CoA hydratase (EC 4.2.1.17)
  fadA (VS_0040): 3-ketoacyl-CoA thiolase (EC 2.3.1.16)
Operon fabA
  Sites: AACTGGTTTGTCTAGTA at -79 (score 4.2); TACTGATCGGACTTGTT at -64 (score 4)
  fabA (VS_1429): 3-hydroxydecanoyl-[acyl-carrier-protein] dehydratase (EC 4.2.1.60)
